PHYHIPL (Homo sapiens): relations recorded in Comparative Toxicogenomics Database
Pathway Commons computed the links between genes from records about chemicals. Many just mean that two genes share a chemical or a treatment in the cited papers.

PHYHIPL has its state changed by ABCC1 [PMID 12018890, 23052202, 26598702]; AQP9 [PMID 15336539, 16968895, 19100828, 23563754, 25953102, 26598702]; CSF3 [PMID 22940758, 26598702]; SLC2A1 [PMID 17064664, 26598702].
PHYHIPL is affected by 2,2',4,4'-Tetrabromodiphenyl ether [PMID 31675489]; 2,4,6-tribromophenol [PMID 31675489]; 2,4-dibromophenyl 2,4,6-tribromophenyl ether [PMID 31675489]; 2-methylcholine [PMID 21179406]; 3,3',5,5'-tetrabromobisphenol A [PMID 31675489]; Arsenic [PMID 32525701]; Arsenic Trioxide [PMID 26598702]; FR900359 [PMID 37730182]; benzo[a]pyrene [PMID 27901495]; bisphenol A [PMID 30903817]; bisphenol F [PMID 31601247]; cyclosporin A [PMID 25562108]; cytarabine [PMID 21198554]; decabromodiphenyl ether [PMID 31675489]; fonofos [PMID 22847954]; fulvestrant [PMID 31601247]; parathion [PMID 22847954]; quercetin [PMID 21632981]; sunitinib [PMID 31533062]; terbufos [PMID 22847954]; triclosan [PMID 30510588]; tunicamycin [PMID 22378314]; urethane [PMID 28818685]; valproic acid [PMID 21427059, 29154799].